Wnt signaling and regulation of Beta-catenin in tumorigenesis
Hypothesis: neoplasms in myotonic dystrophy. Christine M. Mueller, et al. Cancer Causes Control. ;20(10):2009-2020. PMC3110730, F1

Wnt signaling and regulation of β-catenin in tumorigenesis. In the presence of Wnt signaling, or after mutations of APC, axin, or β-catenin, the phosphorylation and degradation of β-catenin are blocked. This leads to the accumulation of β-catenin in the nucleus, where it binds to TCF4 and promotes transcriptional activation of target genes including c-Myc and cyclin D1. The transcriptional co-activator complex CREBBP/p300 interacts with β-catenin and synergistically activates β-catenin/TCF4 transcriptional activation. In the absence of Wnt signaling, the cytoplasmic degradation complex of APC, GSK3β, CKI, and β-catenin forms leading to the phosphorylation of β-catenin, ultimately leading to its ubiquitination and its degradation in the proteasome. Somatic β-catenin mutations have been seen in pilomatricomas as well as other tumors associated with DM. Germline APC mutations result in Gardner syndrome. Germline CREBBP and p300 mutations result in Rubinstein-Taybi syndrome. We believe that the association between DM and pilomatricomas, as well as the other tumors that have been reported in these patients involves the upregulation of β-catenin via the Wnt signaling pathway, possibly via the actions of CUGBP or MBNL

Text mining of the figure suggests these Homo sapiens genes: CTNNB1, APC, CREBBP, TCF4, CCND1
